Operon: bacA
Species: Escherichia coli K-12 MG1655
Database: RegulonDB 14.5
Location: 3203310-3204131, reverse strand
Promoter sequences: the transcription start is the capital letter

Genes in order:
1. bacA (b3057): undecaprenyl pyrophosphate phosphatase

Transcription units:
- bacA, from promoter bacAp (sigma24), start -44 from bacA, sequence aaagaaaataattaattttacagctgttaaaccaaacggttataacctggtcatacgcagTagttcggacaagcggtacat; activated by CpxR-phosphorylated. Unrated evidence, PMID 16336047.
